MNXR140853: reaction in the MetaNetX namespace

Reaction: NADH (MNXM10) + H(+) (MNXM1) + 6,8-dihydroxypurine (MNXM740538) = 8-Hydroxypurine (MNXM731241) + NAD(+) (MNXM8) + H2O (WATER)
Mass and charge balanced.
Compounds:
- NADH (MNXM10; chebi:57945), C21H27N7O14P2, charge -2, SMILES NC(=O)C1=CN([C@@H]2O[C@H](COP(=O)([O-])OP(=O)([O-])OC[C@H]3O[C@@H](N4C=NC5=C4N=CN=C5N)[C@H](O)[C@@H]3O)[C@@H](O)[C@H]2O)C=CC1
- H(+) (MNXM1; mnx:PROTON), H, charge 1, SMILES [H+]
- 6,8-dihydroxypurine (MNXM740538; chebi:165832), C5H4N4O2, charge 0, SMILES O=C1NC2=C(N1)C(=O)NC=N2
- 8-Hydroxypurine (MNXM731241; chebi:179178), C5H4N4O, charge 0, SMILES O=C1NC2=C(N=CN=C2)N1
- NAD(+) (MNXM8; chebi:57540), C21H26N7O14P2, charge -1, SMILES NC(=O)C1=CC=C[N+]([C@@H]2O[C@H](COP(=O)([O-])OP(=O)([O-])OC[C@H]3O[C@@H](N4C=NC5=C4N=CN=C5N)[C@H](O)[C@@H]3O)[C@@H](O)[C@H]2O)=C1
- H2O (WATER; mnx:WATER), H2O, charge 0, SMILES [H]O[H]

The same reaction in each source database:
- MetaCyc RXN-8754: 8-hydroxypurine + H2O + NAD+ => 6,8-dihydroxypurine + NADH + H+
